# sppA-yteJ

Organism: Bacillus subtilis 168
Source: DBTBS 4.1

Genes
Genes Synonyms Direction Genome position Function COG ID
sppA yteI - 3020040..3021047 COG0616OU
yteJ
- 3019533..3020027 COG1714S

Operon evidence: Genome analysis
Reference: Genbank AF008220, Huang X, et al. (1999)

Promoters

Binding factor Regulation Location Absolute position Binding seq.(cis-element) Experimental evidence
SigW Promoter -38:+3 3021072..3021112 TGAAGTGAAACATTTTTCATATTGAATCGTATAATGAGAGA Huang X, et al. (1999): S1
Cao M, et al. (2002): AR

Terminator

Terminator sequence Absolute position Position from stop codon Free energy [kcal/mol] Downstream of
GATAACCCGGACTTCCGTCCGGGTTTATTTTTTTAGGA
     >>>>>>>    <<<<<<<
3019508..3019525
8..25
-14.7
yteJ
